RAD21 (Homo sapiens): relations recorded in Comparative Toxicogenomics Database
Gene-to-gene relations here were derived automatically, often by joining two papers through a shared chemical. They need not mean that one gene acts on the other.

RAD21 has its expression controlled by CYP3A4 [PMID 33884520]; INS [PMID 28628672]; NOG [PMID 27188386]; TP53 [PMID 36634904].
RAD21 has its state changed by AQP7 [PMID 11972053, 32406909]; AQP9 [PMID 11972053, 19341753, 32406909]; AS3MT [PMID 28537708, 32406909]; CTSL [PMID 23968587, 32406909]; GSTO1 [PMID 16930657, 32406909]; PNP [PMID 12928150, 19248796, 32406909]; SLCO1B1 [PMID 16479312, 32406909].
RAD21 is affected by 2,2',4,4'-Tetrabromodiphenyl ether [PMID 31675489]; 2,4,6-tribromophenol [PMID 31675489]; 2-methylcholine [PMID 21179406]; 3-isobutyl-1-methyl-7H-xanthine [PMID 28628672]; 4-hydroxyphenyl retinamide [PMID 16671099]; Arsenic Trioxide [PMID 26046465]; Copper [PMID 30911355]; Enterolactone [PMID 19167446]; aristolochic acid A [PMID 33212167]; arsenite(3-) [PMID 32406909]; atrazine [PMID 22378314]; benzo[a]pyrene diol epoxide I [PMID 20382639]; bisphenol A [PMID 28628672, 31675489]; cadmium atom [PMID 35301059]; caffeine [PMID 35688186]; chelator [PMID 30911355]; coumarin [PMID 35688186]; coumestrol [PMID 19167446]; deguelin [PMID 33512557]; dexamethasone [PMID 28628672]; dorsomorphin [PMID 27188386]; doxorubicin [PMID 27181935, 36634904]; genistein [PMID 22228119]; hydralazine [PMID 17183730]; hydrogen peroxide [PMID 21179406].
RAD21 is affected by indometacin [PMID 28628672]; ivermectin [PMID 32959892]; quercetin [PMID 23727915]; rotenone [PMID 33512557]; torcetrapib [PMID 23228038]; trichostatin A [PMID 26272509, 27188386]; valproic acid [PMID 17183730].
RAD21 is in a complex with G3BP1.